Caption: Overview of regulation of autophagy by free fatty acids. Palmitic acid stimulates autophagy by activating JNK and has been shown to interact with PKC isoforms which have been implicated in autophagy regulation. Myristic acid has been shown to upregulate autophagy by producing C-14 ceramide. DHA has been implicated in the P53-AMPK-mTOR pathway resulting in activation of autophagy
Paper: Signaling and other functions of lipids in autophagy: a review. Alejandro Soto-Avellaneda, et al. Lipids Health Dis. 2020;19:214. PMC7525950, F5
Pathway figure: Regulation of autophagy by free fatty acids
